# ERBB2 (erb-b2 receptor tyrosine kinase 2)

Organism: Homo sapiens
Source: PhosphoSitePlus regulatory sites

Modified sites with a known effect (17):
- K175 trimethylation: LWKDIFHkNNQLALT | function: molecular association, regulation; phosphorylation | process: signaling pathway regulation | protein binding: HER2 (induced) | note: induces HER2 autophosphorylation, homodimerization, activates Akt and PLC-gamma signaling pathways | PMID 28639750
- T686 phosphorylation: QQKIRKYtMRRLLQE | function: receptor internalization, altered; intracellular localization; enzymatic activity, inhibited; phosphorylation | protein binding: AP2A1 (effect not reported); SHP-2 (effect not reported) | PMID 18799465; 26676300; 9855018
- T701 phosphorylation: TELVEPLtPSGAMPN | function: molecular association, regulation; receptor internalization, inhibited; protein conformation | protein binding: EGFR (disrupted) | note: Suppression of HER2 Thr701 phosphorylation by MEK inhibitors increases HER2/EGFR heterodimerization | PMID 28632938
- K716 ubiquitylation: QAQMRILkETELRKV | function: protein degradation; ubiquitination | process: cell growth, inhibited | PMID 33875644
- Y735 phosphorylation: SGAFGTVyKGIWIPD | domain PK_Tyr_Ser-Thr | function: molecular association, regulation | protein binding: SHC1 (induced) | PMID 16729043
- Y877 phosphorylation: LDIDETEyHADGGKV | domain PK_Tyr_Ser-Thr | function: protein conformation; enzymatic activity, induced | process: carcinogenesis, induced; carcinogenesis, altered; cell differentiation, induced; apoptosis, inhibited; cell growth, altered | PMID 17030621; 19704002; 23376850; 32584853; 34107301; 37324940; 37331014
- Y923 phosphorylation: MTFGAKPyDGIPARE | domain PK_Tyr_Ser-Thr | function: molecular association, regulation | protein binding: SH3BGRL3 (induced) | PMID 16729043
- Y1005 phosphorylation: SPLDSTFyRSLLEDD | function: molecular association, regulation | protein binding: SHC1 (induced) | PMID 16729043
- Y1023 phosphorylation: DLVDAEEyLVPQQGF | function: molecular association, regulation; activity, inhibited | process: cell adhesion, altered; cell growth, altered | protein binding: SHP-2 (induced) | PMID 16729043; 18332126
- Y1112 phosphorylation: DPSPLQRySEDPTVP | function: protein degradation; molecular association, regulation | protein binding: CBL (induced) | PMID 10910043
- Y1139 phosphorylation: TCSPQPEyVNQPDVR | function: molecular association, regulation | process: cell motility, altered; cell adhesion, altered; transcription, induced; signaling pathway regulation; cell growth, altered | protein binding: GRB2 (induced); Src (induced); GRB7 (induced); JAK2 (effect not reported) | PMID 11238891; 11940572; 12551896; 16729043; 18332126; 9516479
- S1151 phosphorylation: DVRPQPPsPREGPLP | process: carcinogenesis, induced; transcription, induced; signaling pathway regulation | note: induces the PI3K/AKT/NFkB p65 pathway | PMID 35637411
- T1172 phosphorylation: ATLERPKtLSPGKNG | function: receptor desensitization, altered | PMID 8700533
- Y1196 phosphorylation: GAVENPEyLTPQGGA | function: molecular association, regulation; phosphorylation; enzymatic activity, induced | process: cell motility, altered; transcription, induced; signaling pathway regulation | protein binding: SHC1 (induced); CRK (induced); SH3BGRL3 (induced); PAK1 (induced) | note: SLK activation, cell motility, leadiing to cancer cell invasion | PMID 11238891; 16729043; 18332126; 19525980; 28842430
- Y1221 phosphorylation: SPAFDNLyYWDQDPP | function: enzymatic activity, induced | process: carcinogenesis, induced; apoptosis, inhibited; cell motility, altered; cell growth, altered | PMID 18332126; 19525980; 20498373; 35864174; 37324940
- Y1222 phosphorylation: PAFDNLYyWDQDPPE | function: molecular association, regulation; enzymatic activity, induced | process: carcinogenesis, induced; apoptosis, inhibited; cell motility, altered; transcription, induced; signaling pathway regulation; cell growth, altered | protein binding: GRB2 (induced); MEMO1 (induced); SHC1 (induced) | PMID 11238891; 15156151; 16729043; 18332126; 19525980; 20498373; 21840311; 37324940
- Y1248 phosphorylation: PTAENPEyLGLDVPV | function: activity, induced; protein stabilization; molecular association, regulation; intracellular localization; phosphorylation | process: cell cycle regulation; carcinogenesis, induced; cell motility, induced; transcription, induced; signaling pathway regulation; cell growth, induced; cell motility, altered; apoptosis, inhibited; cytoskeletal reorganization | protein binding: CPNE3 (induced); RACK1 (induced); SHC1 (induced) | PMID 11238891; 12354693; 12748185; 16729043; 18332126; 20010870; 21499301; 27345410; 31978707; 32029900; 32727899; 37331014

Protein type: EC 2.7.10.1; KINASE; Kinase, protein; Membrane protein, integral; Oncoprotein; Protein kinase, TK; Protein kinase, tyrosine (receptor)
UniProt: P04626
